apratoxin intermediate-[AprI PKS] (cpd48612) in ModelSEED biochemistry

formula C33H57N4O11PR2S2, charge 0; SMILES *[NH2+][C@@H](COP(=O)([O-])OCC(C)(C)[C@@H](O)C(=O)NCCC(=O)NCCSC(=O)/C(C)=C/C1CSC([C@@H](C)[C@@H](O)C[C@H](C)C[C@H](O)C(C)(C)C)=N1)C(*)=O

MetaCyc Apratoxin-Intermediate-AprI

Formed in:
- NADPH + S-Adenosyl-L-methionine + H+ + Malonyl-CoA + a holo ACP domain within [AprI PKS] + aparatoxin intermediate-[non-ribosomal peptide synthase AprH] <=> H2O + NADP + CoA + CO2 + S-Adenosyl-homocysteine + apratoxin intermediate-[AprI PKS] + a holo-[non-ribosomal peptide synthase AprH] (rxn57579)
Consumed in:
- S-Adenosyl-L-methionine + apratoxin intermediate-[AprI PKS] + tyrosyl-[PCPI domain within AprJ NRPS] <=> S-Adenosyl-homocysteine + H+ + a holo ACP domain within [AprI PKS] + apratoxin intermediate-[PCPI domain within AprJ NRPS] (rxn58087)